MNXR175601: L-NHase

Reaction: Aliphatic-Amides (MNXM491178) = Nitriles (MNXM588123) + H2O (WATER)
Not balanced or not checked.
Compounds:
- Aliphatic-Amides (MNXM491178; seedM:cpd22326), CHNO*2, charge 0, SMILES [*]C(=O)N([*])[H]
- Nitriles (MNXM588123; seedM:cpd27670), CN*, charge 0, SMILES [*]C#N
- H2O (WATER; mnx:WATER), H2O, charge 0, SMILES [H]O[H]
EC numbers: 4.2.1.84 (nitrile hydratase)

The same reaction in each source database:
- ModelSEED rxn20284 (L-NHase; 3-cyanopyridine hydratase; H-NHase; NHase; NITRILE-HYDRATASE-RXN.c; acrylonitrile hydratase; aliphatic nitrile hydratase; aliphatic-amide hydro-lyase (nitrile-forming); nitrilase (ambiguous); nitrile hydratase; nitrile hydro-lyase): H+ + Aliphatic-Amides = H2O + Nitriles
